Organism: Mus musculus

Receptors in cell-cell communication lists:
1. Cxcr1 (C-X-C chemokine receptor type 1): listed by Cain 2020, Ding 2016, OmniPath ligrecextra; stimulation
2. Cxcr2 (C-X-C chemokine receptor type 2): listed by OmniPath ligrecextra; stimulation

Ligand: Yars1
Protein name: Tyrosine--tRNA ligase, cytoplasmic